ACADSB (Homo sapiens): relations recorded in PathBank
The pairs below are inferred automatically from reactions and complexes. Any citations are for those, not for the pair itself.

ACADSB catalyses a step that follows the step catalysed by CS; GCAT; GLYAT [PMID 3707752, 11013134]; MECR; SUCLG1; SUCLG2.
ACADSB catalyses a step that precedes the step catalysed by MECR.